Relations of Homo sapiens IRF5 in PhosphoSitePlus, through Pathway Commons

IRF5 has its phosphorylation controlled by IKBKB [PMID 18836453, 22412986, 25326418, 27251275]; LYN [PMID 27521268]; TBK1 [PMID 22412986].